Kim2021 - Development of a Genome-Scale Metabolic Model and Phenome Analysis of the Probiotic Escherichia coli Strain Nissle 1917 (BioModels BIOMD0000001062): Transport reactions (part 3 of 9)
Organism: Escherichia coli
924 reactions and 476 genes.
The model assigns no subsystems; reactions are grouped by the KEGG pathway of their KEGG reaction, so a group may be only a fragment of its pathway.

reaction | equation | compartment | EC | gene rule | PMID
LYXtex: L-Lyxose transport via diffusion (extracellular to periplasm) | L-Lyxose [extracellular space] <-> L-Lyxose [periplasm] | several | - | phoE [ECOLIN_RS01820] or ompF [ECOLIN_RS04920] or ompN [ECOLIN_RS08090] or ompC [ECOLIN_RS12935] | -
LYXt2pp: L-Lyxose transport via proton symport (periplasm) | H+ [periplasm] + L-Lyxose [periplasm] -> H+ [cytosol] + L-Lyxose [cytosol] | several | - | rhaT [ECOLIN_RS22510] | -
MANtex: D-mannose transport via diffusion (extracellular to periplasm) | D-Mannose [extracellular space] <-> D-Mannose [periplasm] | several | - | phoE [ECOLIN_RS01820] or ompF [ECOLIN_RS04920] or ompN [ECOLIN_RS08090] or ompC [ECOLIN_RS12935] | -
MANptspp: D-mannose transport via PEP:Pyr PTS (periplasm) | D-Mannose [periplasm] + Phosphoenolpyruvate [cytosol] -> D-Mannose 6-phosphate [cytosol] + Pyruvate [cytosol] | several | - | manZ [ECOLIN_RS10120] and manY [ECOLIN_RS10115] and manX [ECOLIN_RS10110] and ptsI [ECOLIN_RS13880] and ptsH [ECOLIN_RS13875] | -
MAN6Ptex: Mannose 6-phosphate transport via diffusion (extracellular to periplasm) | D-Mannose 6-phosphate [extracellular space] <-> D-Mannose 6-phosphate [periplasm] | several | - | ompC [ECOLIN_RS12935] or phoE [ECOLIN_RS01820] or ompF [ECOLIN_RS04920] or ompN [ECOLIN_RS08090] | -
MAN6Pt6_2pp: Mannose-6-phosphate transport via phosphate antiport (periplasm) | D-Mannose 6-phosphate [periplasm] + 2 Phosphate [cytosol] -> D-Mannose 6-phosphate [cytosol] + 2 Phosphate [periplasm] | several | - | uhpT [ECOLIN_RS21145] | -
MELIBtex: Melibiose transport via diffusion (extracellular to periplasm) | Melibiose [extracellular space] <-> Melibiose [periplasm] | several | - | phoE [ECOLIN_RS01820] or ompF [ECOLIN_RS04920] or ompN [ECOLIN_RS08090] or ompC [ECOLIN_RS12935] | -
MELIBt2pp: Melibiose transport in via symport (periplasm) | H+ [periplasm] + Melibiose [periplasm] -> H+ [cytosol] + Melibiose [cytosol] | several | - | lacY [ECOLIN_RS02185] | -
MELIBt3ipp: Melibiose transport in via antiport (periplasm) | H+ [periplasm] + Melibiose [cytosol] -> H+ [cytosol] + Melibiose [periplasm] | several | - | ydeA [ECOLIN_RS08720] | -
DMSOtex: Dimethyl sulfoxide transport via diffusion (extracellular to periplasm) | Dimethyl sulfoxide [extracellular space] <-> Dimethyl sulfoxide [periplasm] | several | - | phoE [ECOLIN_RS01820] or ompF [ECOLIN_RS04920] or ompN [ECOLIN_RS08090] or ompC [ECOLIN_RS12935] | -
DMSOtpp: Dimethyl sulfoxide transport via diffusion (periplasm) | Dimethyl sulfoxide [periplasm] <-> Dimethyl sulfoxide [cytosol] | several | - | none (spontaneous) | -
DURItex: Deoxyuridine transport via diffusion (extracellular to periplasm) | Deoxyuridine [extracellular space] <-> Deoxyuridine [periplasm] | several | - | tsx [ECOLIN_RS02490] | -
DURIt2pp: Deoxyuridine transport in via proton symport (periplasm) | Deoxyuridine [periplasm] + H+ [periplasm] -> Deoxyuridine [cytosol] + H+ [cytosol] | several | - | nupC [ECOLIN_RS13760] or nupG [ECOLIN_RS16485] | -
FRUtex: D-fructose transport via diffusion (extracellular to periplasm) | D-Fructose [extracellular space] <-> D-Fructose [periplasm] | several | - | phoE [ECOLIN_RS01820] or ompF [ECOLIN_RS04920] or ompN [ECOLIN_RS08090] or ompC [ECOLIN_RS12935] | -
FRUptspp: D-fructose transport via PEP:Pyr PTS (periplasm) | D-Fructose [periplasm] + Phosphoenolpyruvate [cytosol] -> D-Fructose 1-phosphate [cytosol] + Pyruvate [cytosol] | several | - | ptsH [ECOLIN_RS13875] and fruA [ECOLIN_RS12675] and fruB [ECOLIN_RS12685] and ptsI [ECOLIN_RS13880] | -
FRUpts2pp: Fructose transport via PEP:Pyr PTS (f6p generating) (periplasm) | D-Fructose [periplasm] + Phosphoenolpyruvate [cytosol] -> D-Fructose 6-phosphate [cytosol] + Pyruvate [cytosol] | several | - | manY [ECOLIN_RS10115] and manX [ECOLIN_RS10110] and ptsI [ECOLIN_RS13880] and manZ [ECOLIN_RS10120] and ptsH [ECOLIN_RS13875] | -
FUCtex: L-fucose transport via diffusion (extracellular to periplasm) | L-Fucose [extracellular space] <-> L-Fucose [periplasm] | several | - | phoE [ECOLIN_RS01820] or ompF [ECOLIN_RS04920] or ompN [ECOLIN_RS08090] or ompC [ECOLIN_RS12935] | -
FUCtpp: L-fucose transport via proton symport (periplasm) | L-Fucose [periplasm] + H+ [periplasm] <-> L-Fucose [cytosol] + H+ [cytosol] | several | - | fucP [ECOLIN_RS15615] | -
FUMtex: Fumarate transport via diffusion (extracellular to periplasm) | Fumarate [extracellular space] <-> Fumarate [periplasm] | several | - | phoE [ECOLIN_RS01820] or ompF [ECOLIN_RS04920] or ompN [ECOLIN_RS08090] or ompC [ECOLIN_RS12935] | -
FUMt2_2pp: Fumarate transport via proton symport (2 H) (periplasm) | Fumarate [periplasm] + 2 H+ [periplasm] -> Fumarate [cytosol] + 2 H+ [cytosol] | several | - | dctA [ECOLIN_RS20180] | -
FUMt2_3pp: Fumarate transport via proton symport (3 H) (periplasm) | Fumarate [periplasm] + 3 H+ [periplasm] -> Fumarate [cytosol] + 3 H+ [cytosol] | several | - | dcuA [ECOLIN_RS24040] or dcuB [ECOLIN_RS23855] or dcuC [ECOLIN_RS03390] | -
FE2tex: Iron (II) transport via diffusion (extracellular to periplasm) | Fe2+ [extracellular space] <-> Fe2+ [periplasm] | several | - | ompN [ECOLIN_RS08090] or ompC [ECOLIN_RS12935] or phoE [ECOLIN_RS01820] or ompF [ECOLIN_RS04920] | -
FE2abcpp: Iron (II) transport via ABC system (periplasm) | Fe2+ [periplasm] + ATP [cytosol] + H2O [cytosol] -> ADP [cytosol] + Fe2+ [cytosol] + H+ [cytosol] + Phosphate [cytosol] | several | - | feoB [ECOLIN_RS19475] | -
FE2t3pp: Iron (Fe+2) transport out via proton antiport (periplasm) | Fe2+ [cytosol] + H+ [periplasm] -> Fe2+ [periplasm] + H+ [cytosol] | several | - | fieF [ECOLIN_RS22550] | -
FE2t2pp: Iron (II) transport in via proton symport (periplasm) | Fe2+ [periplasm] + H+ [periplasm] -> Fe2+ [cytosol] + H+ [cytosol] | several | - | mntH [ECOLIN_RS13755] | -
FE2tpp: Iron (+2) transport in via permease (no H+) | Fe2+ [periplasm] -> Fe2+ [cytosol] | several | - | zupT [ECOLIN_RS17555] | -
NMNtex: NMN transport via diffusion (extracellular to periplasm) | NMN [extracellular space] <-> NMN [periplasm] | several | - | phoE [ECOLIN_RS01820] or ompF [ECOLIN_RS04920] or ompN [ECOLIN_RS08090] or ompC [ECOLIN_RS12935] | -
NMNt7pp: NMN transport via NMN glycohydrolase (periplasm) | NMN [periplasm] + H2O [cytosol] -> H+ [cytosol] + Nicotinamide [cytosol] + Alpha-D-Ribose 5-phosphate [cytosol] | several | 3.2.2.14 | - | -
NMNPtpp: NMN permease (periplasm) | NMN [periplasm] -> NMN [cytosol] | several | - | pnuC [ECOLIN_RS03995] | -
ARBTNtpp: Aerobactin secretion (to periplasm) | Aerobactin minus Fe3 [cytosol] + H+ [periplasm] -> Aerobactin minus Fe3 [periplasm] + H+ [cytosol] | several | - | - | -
ARBTNtex: Aerobactin secretion (to extracellular) | Aerobactin minus Fe3 [periplasm] + H+ [periplasm] -> Aerobactin minus Fe3 [extracellular space] + H+ [cytosol] | several | - | - | -
23CAMPtex: 23cAMP transport via diffusion (extracellular to periplasm) | 2',3'-Cyclic AMP [extracellular space] <-> 2',3'-Cyclic AMP [periplasm] | several | - | phoE [ECOLIN_RS01820] or ompF [ECOLIN_RS04920] or ompN [ECOLIN_RS08090] or ompC [ECOLIN_RS12935] | -
23CCMPtex: 23cCMP transport via diffusion (extracellular to periplasm) | 2',3'-Cyclic CMP [extracellular space] <-> 2',3'-Cyclic CMP [periplasm] | several | - | phoE [ECOLIN_RS01820] or ompF [ECOLIN_RS04920] or ompN [ECOLIN_RS08090] or ompC [ECOLIN_RS12935] | -
23CUMPtex: 23cUMP transport via diffusion (extracellular to periplasm) | 2',3'-Cyclic UMP [extracellular space] <-> 2',3'-Cyclic UMP [periplasm] | several | - | phoE [ECOLIN_RS01820] or ompF [ECOLIN_RS04920] or ompN [ECOLIN_RS08090] or ompC [ECOLIN_RS12935] | -
23CGMPtex: 23cGMP transport via diffusion (extracellular to periplasm) | 2',3'-Cyclic GMP [extracellular space] <-> 2',3'-Cyclic GMP [periplasm] | several | - | phoE [ECOLIN_RS01820] or ompF [ECOLIN_RS04920] or ompN [ECOLIN_RS08090] or ompC [ECOLIN_RS12935] | -
3AMPtex: 3AMP transport via diffusion (extracellular to periplasm) | 3 AMP [extracellular space] <-> 3 AMP [periplasm] | several | - | phoE [ECOLIN_RS01820] or ompF [ECOLIN_RS04920] or ompN [ECOLIN_RS08090] or ompC [ECOLIN_RS12935] | -
3CMPtex: 3CMP transport via diffusion (extracellular to periplasm) | 3 CMP [extracellular space] <-> 3 CMP [periplasm] | several | - | phoE [ECOLIN_RS01820] or ompF [ECOLIN_RS04920] or ompN [ECOLIN_RS08090] or ompC [ECOLIN_RS12935] | -
GDPtex: GDP transport via diffusion (extracellular to periplasm) | GDP [extracellular space] <-> GDP [periplasm] | several | - | ompF [ECOLIN_RS04920] or ompN [ECOLIN_RS08090] or ompC [ECOLIN_RS12935] or phoE [ECOLIN_RS01820] | -
FEENTERtpp: Enterochelin transport (secretion) | Enterochelin [cytosol] + H+ [periplasm] -> Enterochelin [periplasm] + H+ [cytosol] | several | - | entS [ECOLIN_RS03245] | -
FEENTERtex: Enterochelin transport (secretion periplasm) | Enterochelin [periplasm] + H+ [periplasm] -> Enterochelin [extracellular space] + H+ [cytosol] | several | - | tolC [ECOLIN_RS17515] | -
TMAOtex: Trimethylamine N-oxide transport via diffusion (extracellular to periplasm) | Trimethylamine N-oxide [extracellular space] <-> Trimethylamine N-oxide [periplasm] | several | - | phoE [ECOLIN_RS01820] or ompF [ECOLIN_RS04920] or ompN [ECOLIN_RS08090] or ompC [ECOLIN_RS12935] | -
TREtex: Trehalose transport via diffusion (extracellular to periplasm) | Trehalose [extracellular space] <-> Trehalose [periplasm] | several | - | phoE [ECOLIN_RS01820] or ompF [ECOLIN_RS04920] or ompN [ECOLIN_RS08090] or ompC [ECOLIN_RS12935] | -
TREptspp: Trehalose transport via PEP:Pyr PTS (periplasm) | Trehalose [periplasm] + Phosphoenolpyruvate [cytosol] -> Pyruvate [cytosol] + Alpha,alpha'-Trehalose 6-phosphate [cytosol] | several | 2.7.1.69 | crr [ECOLIN_RS13885] and treB [ECOLIN_RS24600] and ptsI [ECOLIN_RS13880] and ptsH [ECOLIN_RS13875] | -
FEOXAMUtpp: Ferroxamine (minus Fe3) secretion (to periplasm) | Ferroxamine minus Fe(3) [cytosol] + H+ [periplasm] -> Ferroxamine minus Fe(3) [periplasm] + H+ [cytosol] | several | - | - | -
FEOXAMUtex: Ferroxamine (minus Fe3) secretion (to extracellular) | Ferroxamine minus Fe(3) [periplasm] + H+ [periplasm] -> Ferroxamine minus Fe(3) [extracellular space] + H+ [cytosol] | several | - | - | -
FECRMUtpp: Ferrichrome (minus Fe) secretion (to periplasm) | Ferrichrome minus Fe(III) [cytosol] + H+ [periplasm] -> Ferrichrome minus Fe(III) [periplasm] + H+ [cytosol] | several | - | - | -
FECRMUtex: Ferrichrome (minus Fe) secretion (to extracellular) | Ferrichrome minus Fe(III) [periplasm] + H+ [periplasm] -> Ferrichrome minus Fe(III) [extracellular space] + H+ [cytosol] | several | - | - | -
TRPtex: L-tryptophan transport via diffusion (extracellular to periplasm) | L-Tryptophan [extracellular space] <-> L-Tryptophan [periplasm] | several | - | phoE [ECOLIN_RS01820] or ompF [ECOLIN_RS04920] or ompN [ECOLIN_RS08090] or ompC [ECOLIN_RS12935] | -
TRPt2rpp: L-tryptophan reversible transport via proton symport (periplasm) | L-Tryptophan [periplasm] + H+ [periplasm] <-> H+ [cytosol] + L-Tryptophan [cytosol] | several | - | mtr [ECOLIN_RS18155] or tnaB [ECOLIN_RS21360] or aroP [ECOLIN_RS00600] | -
TRPtipp: L-tryptophan transport out (periplasm) | L-Tryptophan [cytosol] -> L-Tryptophan [periplasm] | several | - | yddG [ECOLIN_RS08485] | -
PNTOtex: Pantothenate transport via diffusion (extracellular to periplasm) | (R)-Pantothenate [extracellular space] <-> (R)-Pantothenate [periplasm] | several | - | phoE [ECOLIN_RS01820] or ompF [ECOLIN_RS04920] or ompN [ECOLIN_RS08090] or ompC [ECOLIN_RS12935] | -
PNTOt4pp: Pantothenate sodium symporter (periplasm) | Sodium [periplasm] + (R)-Pantothenate [periplasm] -> Sodium [cytosol] + (R)-Pantothenate [cytosol] | several | - | panF [ECOLIN_RS18715] | -
TSULtex: Thiosulfate transport via diffusion (extracellular to periplasm) | Thiosulfate [extracellular space] <-> Thiosulfate [periplasm] | several | - | phoE [ECOLIN_RS01820] or ompF [ECOLIN_RS04920] or ompN [ECOLIN_RS08090] or ompC [ECOLIN_RS12935] | -
TSULabcpp: Thiosulfate transport via ABC system (periplasm) | Thiosulfate [periplasm] + ATP [cytosol] + H2O [cytosol] -> ADP [cytosol] + H+ [cytosol] + Phosphate [cytosol] + Thiosulfate [cytosol] | several | 3.6.3.25 | (cysW [ECOLIN_RS13910] and cysA [ECOLIN_RS13905] and cysU [ECOLIN_RS13915] and sbp [ECOLIN_RS22565]) or (cysA [ECOLIN_RS13905] and cysP [ECOLIN_RS13920] and cysU [ECOLIN_RS13915] and cysW [ECOLIN_RS13910]) | -
TYRtex: L-tyrosine transport via diffusion (extracellular to periplasm) | L-Tyrosine [extracellular space] <-> L-Tyrosine [periplasm] | several | - | phoE [ECOLIN_RS01820] or ompF [ECOLIN_RS04920] or ompN [ECOLIN_RS08090] or ompC [ECOLIN_RS12935] | -
TYRt2rpp: L-tyrosine reversible transport via proton symport (periplasm) | L-Tyrosine [periplasm] + H+ [periplasm] <-> L-Tyrosine [cytosol] + H+ [cytosol] | several | - | tyrP [ECOLIN_RS10865] or aroP [ECOLIN_RS00600] | -
TYRtipp: L-tyrosine transport out (periplasm) | L-Tyrosine [cytosol] -> L-Tyrosine [periplasm] | several | - | yddG [ECOLIN_RS08485] | -
URAtex: Uracil transport via diffusion (extracellular to periplasm) | Uracil [extracellular space] <-> Uracil [periplasm] | several | - | phoE [ECOLIN_RS01820] or ompF [ECOLIN_RS04920] or ompN [ECOLIN_RS08090] or ompC [ECOLIN_RS12935] | -
URAt2pp: Uracil transport in via proton symport (periplasm) | H+ [periplasm] + Uracil [periplasm] -> H+ [cytosol] + Uracil [cytosol] | several | - | uraA [ECOLIN_RS14180] or rutG [ECOLIN_RS26455] | -
URAtpp: Uracil export via facillitated diffusion (periplasm) | Uracil [cytosol] -> Uracil [periplasm] | several | - | - | -
UREAtex: Urea transport via diffusion (extracellular to periplasm) | Urea [extracellular space] <-> Urea [periplasm] | several | - | phoE [ECOLIN_RS01820] or ompF [ECOLIN_RS04920] or ompN [ECOLIN_RS08090] or ompC [ECOLIN_RS12935] | -
UREAtpp: Urea transport via facilitate diffusion (periplasm) | Urea [periplasm] <-> Urea [cytosol] | several | - | glpF [ECOLIN_RS22615] | -
URItex: Uridine transport via diffusion (extracellular to periplasm) | Uridine [extracellular space] <-> Uridine [periplasm] | several | - | tsx [ECOLIN_RS02490] | -
URIt2pp_copy1: Uridine transport in via proton symport (periplasm) | Uridine [periplasm] + H+ [periplasm] <-> H+ [cytosol] + Uridine [cytosol] | several | - | nupG [ECOLIN_RS16485] or nupC [ECOLIN_RS13760] | -
ETHSO3tex: Ethanesulfonate transport via diffusion (extracellular to periplasm) | Ethanesulfonate [extracellular space] <-> Ethanesulfonate [periplasm] | several | - | phoE [ECOLIN_RS01820] or ompF [ECOLIN_RS04920] or ompN [ECOLIN_RS08090] or ompC [ECOLIN_RS12935] | -
ETHSO3abcpp: Ethanesulfonate transport via ABC system (periplasm) | Ethanesulfonate [periplasm] + ATP [cytosol] + H2O [cytosol] -> ADP [cytosol] + Ethanesulfonate [cytosol] + H+ [cytosol] + Phosphate [cytosol] | several | - | ssuC [ECOLIN_RS04945] and ssuB [ECOLIN_RS27195] and ssuA [ECOLIN_RS04955] | -
BUTSO3tex: Butanesulfonate transport via diffusion (extracellular to periplasm) | Butanesulfonate [extracellular space] <-> Butanesulfonate [periplasm] | several | - | phoE [ECOLIN_RS01820] or ompF [ECOLIN_RS04920] or ompN [ECOLIN_RS08090] or ompC [ECOLIN_RS12935] | -
BUTSO3abcpp: Butanesulfonate transport via ABC system (periplasm) | Butanesulfonate [periplasm] + ATP [cytosol] + H2O [cytosol] -> ADP [cytosol] + Butanesulfonate [cytosol] + H+ [cytosol] + Phosphate [cytosol] | several | - | (ssuC [ECOLIN_RS04945] and ssuB [ECOLIN_RS27195] and ssuA [ECOLIN_RS04955]) or (tauB [ECOLIN_RS02260] and tauA [ECOLIN_RS02255] and tauC [ECOLIN_RS02265]) | -
LIPOtex: Lipoate transport via diffusion (extracellular to periplasm) | Lipoate [extracellular space] <-> Lipoate [periplasm] | several | - | ompN [ECOLIN_RS08090] or ompC [ECOLIN_RS12935] or ompF [ECOLIN_RS04920] or phoE [ECOLIN_RS01820] | -
LIPOt2pp: Lipoate transport via proton symport (periplasm) | H+ [periplasm] + Lipoate [periplasm] -> Lipoate [cytosol] + H+ [cytosol] | several | - | - | -
VALtex: L-valine transport via diffusion (extracellular to periplasm) | L-Valine [extracellular space] <-> L-Valine [periplasm] | several | - | phoE [ECOLIN_RS01820] or ompF [ECOLIN_RS04920] or ompN [ECOLIN_RS08090] or ompC [ECOLIN_RS12935] | -
VALabcpp: L-valine transport via ABC system (periplasm) | L-Valine [periplasm] + ATP [cytosol] + H2O [cytosol] -> ADP [cytosol] + H+ [cytosol] + Phosphate [cytosol] + L-Valine [cytosol] | several | - | livH [ECOLIN_RS19770] and livM [ECOLIN_RS19765] and livJ [ECOLIN_RS19790] and livG [ECOLIN_RS19760] and livF [ECOLIN_RS19755] | -
VALt3pp: L-valine transport out via proton antiport (periplasm) | H+ [periplasm] + L-Valine [cytosol] -> H+ [cytosol] + L-Valine [periplasm] | several | - | (ygaH [ECOLIN_RS14955] and ygaZ [ECOLIN_RS14950]) or yjeH [ECOLIN_RS24055] | -
VALt2rpp: L-valine reversible transport via proton symport (periplasm) | H+ [periplasm] + L-Valine [periplasm] -> H+ [cytosol] + L-Valine [cytosol] | several | - | brnQ [ECOLIN_RS02420] | -
VALtpp: L-Valine transport via diffusion (periplasm) | L-Valine [periplasm] <-> L-Valine [cytosol] | several | - | (ygaZ [ECOLIN_RS14950] and ygaH [ECOLIN_RS14955]) or yddG [ECOLIN_RS08485] | -
XYLtex: D-xylose transport via diffusion (extracellular to periplasm) | D-Xylose [extracellular space] <-> D-Xylose [periplasm] | several | - | phoE [ECOLIN_RS01820] or ompF [ECOLIN_RS04920] or ompN [ECOLIN_RS08090] or ompC [ECOLIN_RS12935] | -
XYLabcpp: D-xylose transport via ABC system (periplasm) | D-Xylose [periplasm] + ATP [cytosol] + H2O [cytosol] -> ADP [cytosol] + H+ [cytosol] + Phosphate [cytosol] + D-Xylose [cytosol] | several | - | xylH [ECOLIN_RS20405] and xylF [ECOLIN_RS20395] and xylG [ECOLIN_RS20400] | -
PPPNtex: 3-phenylpropionate transport via diffusion (extracellular to periplasm) | Phenylpropanoate [extracellular space] <-> Phenylpropanoate [periplasm] | several | - | phoE [ECOLIN_RS01820] or ompF [ECOLIN_RS04920] or ompN [ECOLIN_RS08090] or ompC [ECOLIN_RS12935] | -
PPPNt2rpp: 3-phenylpropionate transport via proton symport, reversible (periplasm) | H+ [periplasm] + Phenylpropanoate [periplasm] <-> Phenylpropanoate [cytosol] + H+ [cytosol] | several | - | hcaT [ECOLIN_RS14395] | -
PHEMEabcpp: Protoheme transport via ABC system (periplasm) | ATP [cytosol] + H2O [cytosol] + Protoheme [cytosol] -> Protoheme [periplasm] + ADP [cytosol] + H+ [cytosol] + Phosphate [cytosol] | several | 3.6.3.41 | ccmD [ECOLIN_RS12845] and ccmC [ECOLIN_RS12850] and ccmE [ECOLIN_RS12840] and ccmB [ECOLIN_RS12855] and ccmA [ECOLIN_RS12860] | -
PHEMEtiex: Protoheme transport irreversible out via diffusion (periplasm to extracellular) | Protoheme [periplasm] -> Protoheme [extracellular space] | several | - | - | -
PPTtex: Phosphonate transport via diffusion (extracellular to periplasm) | Phosphonate [extracellular space] <-> Phosphonate [periplasm] | several | - | phoE [ECOLIN_RS01820] or ompF [ECOLIN_RS04920] or ompN [ECOLIN_RS08090] or ompC [ECOLIN_RS12935] | -
GALBDtex: Beta D-galactose transport via diffusion (extracellular to periplasm) | Beta D-Galactose [extracellular space] <-> Beta D-Galactose [periplasm] | several | - | ompC [ECOLIN_RS12935] or phoE [ECOLIN_RS01820] or ompF [ECOLIN_RS04920] or ompN [ECOLIN_RS08090] | -
LIPAabcpp: Lipid A transport via ABC system (periplasm) | ATP [cytosol] + H2O [cytosol] + KDO(2)-lipid (A) [cytosol] -> KDO(2)-lipid (A) [periplasm] + ADP [cytosol] + H+ [cytosol] + Phosphate [cytosol] | several | - | msbA [ECOLIN_RS04840] | -
LIPAabctex: Lipid A transport via ABC system (periplasm to extracellular) | ATP [cytosol] + H2O [cytosol] + KDO(2)-lipid (A) [periplasm] -> ADP [cytosol] + H+ [cytosol] + KDO(2)-lipid (A) [extracellular space] + Phosphate [cytosol] | several | - | lptG [ECOLIN_RS24705] and lptF [ECOLIN_RS24700] and lptC [ECOLIN_RS18410] and lptB [ECOLIN_RS18420] and lptA [ECOLIN_RS18415] and lptD [ECOLIN_RS00300] and lptE [ECOLIN_RS03490] | -
LIPACabcpp: Lipid (cold) A transport via ABC system (periplasm) | ATP [cytosol] + H2O [cytosol] + Cold adapted KDO(2)-lipid (A) [cytosol] -> Cold adapted KDO(2)-lipid (A) [periplasm] + ADP [cytosol] + H+ [cytosol] + Phosphate [cytosol] | several | - | msbA [ECOLIN_RS04840] | -
CLIPAabctex: Cold lipid A transport via ABC system (periplasm to extracellular) | ATP [cytosol] + H2O [cytosol] + Cold adapted KDO(2)-lipid (A) [periplasm] -> Cold adapted KDO(2)-lipid (A) [extracellular space] + ADP [cytosol] + H+ [cytosol] + Phosphate [cytosol] | several | - | lptG [ECOLIN_RS24705] and lptF [ECOLIN_RS24700] and lptC [ECOLIN_RS18410] and lptB [ECOLIN_RS18420] and lptA [ECOLIN_RS18415] and lptD [ECOLIN_RS00300] and lptE [ECOLIN_RS03490] | -
PTRCtex: Putrescine transport via diffusion (extracellular to periplasm) | Putrescine [extracellular space] <-> Putrescine [periplasm] | several | - | phoE [ECOLIN_RS01820] or ompF [ECOLIN_RS04920] or ompN [ECOLIN_RS08090] or ompC [ECOLIN_RS12935] | -
PTRCt2pp: Putrescine transport in via proton symport | Putrescine [periplasm] + H+ [periplasm] -> H+ [cytosol] + Putrescine [cytosol] | several | - | potE [ECOLIN_RS03735] or plaP [ECOLIN_RS11915] | -
AGMPTRCtpp: Agmatine/putrescine antiporter (periplasm) | Agmatine [periplasm] + Putrescine [cytosol] <-> Agmatine [cytosol] + Putrescine [periplasm] | several | - | pheP [ECOLIN_RS03150] | -
ARGAGMt7pp: Arginine/agmatine antiport (periplasm) | Agmatine [cytosol] + L-Arginine [periplasm] -> Agmatine [periplasm] + L-Arginine [cytosol] | several | - | adiC [ECOLIN_RS23815] | - Closed in the default model.
AGMtex: Agmatine transport via diffusion (extracellular to periplasm) | Agmatine [extracellular space] <-> Agmatine [periplasm] | several | - | phoE [ECOLIN_RS01820] or ompF [ECOLIN_RS04920] or ompN [ECOLIN_RS08090] or ompC [ECOLIN_RS12935] | -
ARGt3pp: L-arginine transport out via proton antiport (cytoplasm to periplasm) | L-Arginine [cytosol] + H+ [periplasm] -> L-Arginine [periplasm] + H+ [cytosol] | several | - | argO [ECOLIN_RS16245] | -
ARGabcpp: L-arginine transport via ABC system (periplasm) | L-Arginine [periplasm] + ATP [cytosol] + H2O [cytosol] -> ADP [cytosol] + L-Arginine [cytosol] + H+ [cytosol] + Phosphate [cytosol] | several | 3.6.3.21 | artP [ECOLIN_RS04600] and artJ [ECOLIN_RS04580] and artQ [ECOLIN_RS04590] and artM [ECOLIN_RS04585] | -
ARGtex: L-arginine transport via diffusion (extracellular to periplasm) | L-Arginine [extracellular space] <-> L-Arginine [periplasm] | several | - | phoE [ECOLIN_RS01820] or ompF [ECOLIN_RS04920] or ompN [ECOLIN_RS08090] or ompC [ECOLIN_RS12935] | -
PTRCabcpp: Putrescine transport via ABC system (periplasm) | ATP [cytosol] + H2O [cytosol] + Putrescine [periplasm] -> ADP [cytosol] + H+ [cytosol] + Phosphate [cytosol] + Putrescine [cytosol] | several | 3.6.3.31 | potF [ECOLIN_RS04550] and potG [ECOLIN_RS04555] and potI [ECOLIN_RS04565] and potH [ECOLIN_RS04560] | -
PTRCORNt7pp: Putrescine/ornithine antiporter (periplasm) | Ornithine [cytosol] + Putrescine [periplasm] -> Ornithine [periplasm] + Putrescine [cytosol] | several | - | potE [ECOLIN_RS03735] | - Closed in the default model.
PYRtex: Pyruvate transport via diffusion (extracellular to periplasm) | Pyruvate [extracellular space] <-> Pyruvate [periplasm] | several | - | phoE [ECOLIN_RS01820] or ompF [ECOLIN_RS04920] or ompN [ECOLIN_RS08090] or ompC [ECOLIN_RS12935] | -
CU1abcpp: Copper (Cu +1) ABC transporter (periplasm) | Cu+ [cytosol] + ATP [cytosol] + H2O [cytosol] -> Cu+ [periplasm] + ADP [cytosol] + H+ [cytosol] + Phosphate [cytosol] | several | 3.6.3.54 | copA [ECOLIN_RS02865] | -
CUtex: Copper (Cu+1) transport via diffusion (extracellular to periplasm) | Cu+ [extracellular space] <-> Cu+ [periplasm] | several | - | phoE [ECOLIN_RS01820] or ompF [ECOLIN_RS04920] or ompN [ECOLIN_RS08090] or ompC [ECOLIN_RS12935] | -
HG2abcpp: Mercury (Hg+2) ABC transporter (periplasm) | Mercury charged 2 [cytosol] + ATP [cytosol] + H2O [cytosol] -> Mercury charged 2 [periplasm] + ADP [cytosol] + H+ [cytosol] + Phosphate [cytosol] | several | - | zntA [ECOLIN_RS19835] | -
HG2tex: Mercury (Hg+2) transport via diffusion (extracellular to periplasm) | Mercury charged 2 [extracellular space] <-> Mercury charged 2 [periplasm] | several | - | phoE [ECOLIN_RS01820] or ompF [ECOLIN_RS04920] or ompN [ECOLIN_RS08090] or ompC [ECOLIN_RS12935] | -
SULFACtex: Sulfoaceate transport via diffusion (extracellular to periplasm) | Sulfoacetate [extracellular space] <-> Sulfoacetate [periplasm] | several | - | ompN [ECOLIN_RS08090] or ompC [ECOLIN_RS12935] or phoE [ECOLIN_RS01820] or ompF [ECOLIN_RS04920] | -
SULFACabcpp: Sulfoacetate transport via ABC system (periplasm) | Sulfoacetate [periplasm] + ATP [cytosol] + H2O [cytosol] -> ADP [cytosol] + H+ [cytosol] + Phosphate [cytosol] + Sulfoacetate [cytosol] | several | - | ssuC [ECOLIN_RS04945] and ssuB [ECOLIN_RS27195] and ssuA [ECOLIN_RS04955] | -
DSERtex: D-serine transport via diffusion (extracellular to periplasm) | D-Serine [extracellular space] <-> D-Serine [periplasm] | several | - | phoE [ECOLIN_RS01820] or ompF [ECOLIN_RS04920] or ompN [ECOLIN_RS08090] or ompC [ECOLIN_RS12935] | -
DSERt2pp: D-serine transport in via proton symport (periplasm) | H+ [periplasm] + D-Serine [periplasm] -> H+ [cytosol] + D-Serine [cytosol] | several | - | cycA [ECOLIN_RS24450] | -
SERtex: L-serine transport via diffusion (extracellular to periplasm) | L-Serine [extracellular space] <-> L-Serine [periplasm] | several | - | phoE [ECOLIN_RS01820] or ompF [ECOLIN_RS04920] or ompN [ECOLIN_RS08090] or ompC [ECOLIN_RS12935] | -
SERt4pp: L-serine via sodium symport (periplasm) | Sodium [periplasm] + L-Serine [periplasm] -> Sodium [cytosol] + L-Serine [cytosol] | several | - | sstT [ECOLIN_RS17815] | -
SERtpp: L-serine export via facilitated transport | L-Serine [cytosol] -> L-Serine [periplasm] | several | - | eamA [ECOLIN_RS08775] | -
SERt2rpp: L-serine reversible transport via proton symport (periplasm) | H+ [periplasm] + L-Serine [periplasm] -> H+ [cytosol] + L-Serine [cytosol] | several | - | sdaC [ECOLIN_RS15590] or tdcC [ECOLIN_RS17935] | -
NOtex: Nitric oxide transport via diffusion (extracellular to periplasm) | Nitric oxide [extracellular space] <-> Nitric oxide [periplasm] | several | - | phoE [ECOLIN_RS01820] or ompF [ECOLIN_RS04920] or ompN [ECOLIN_RS08090] or ompC [ECOLIN_RS12935] | -
NOtpp: NO transport (diffusion) | Nitric oxide [periplasm] <-> Nitric oxide [cytosol] | several | - | none (spontaneous) | -
N2Otex: Nitrious oxide transport via diffusion (extracellular to periplasm) | Nitrous oxide [extracellular space] <-> Nitrous oxide [periplasm] | several | - | phoE [ECOLIN_RS01820] or ompF [ECOLIN_RS04920] or ompN [ECOLIN_RS08090] or ompC [ECOLIN_RS12935] | -
N2Otpp: Nitrious oxide transport (diffusion) | Nitrous oxide [periplasm] <-> Nitrous oxide [cytosol] | several | - | none (spontaneous) | -
CTBTt2rpp: Cronobetaine outward transport (H+ antiport) | Crotonobetaine [periplasm] + H+ [periplasm] <-> Crotonobetaine [cytosol] + H+ [cytosol] | several | - | proP [ECOLIN_RS23790] | -